Androgen pathway and genes involved in androgen biosynthesis and metabolism
Association of Androgen Metabolism Gene Polymorphisms with Prostate Cancer Risk and Androgen Concentrations: Results from the Prostate Cancer Prevention Trial. Douglas K. Price, et al. Cancer. ;122(15):2332-2340. PMC4956504, F1

Androgen pathway and genes involved in androgen biosynthesis and metabolism. Serum concentrations of androgens measured in the study are boxed.Abbreviations: DHEA, dehydroepiandrosterone; DHT, dihydrotestosterone; 3α-diol, 3α-androstenediol; 3β-diol, 3β-androstenediol; 3α-dG, 3α-androstanediol glucuronide

Possible Homo sapiens genes, matched automatically to the figure's text: HSD3B1, HSD17B2, SRD5A1, HSD17B3
